# ferritin light chain
KEGG ortholog K13625
Symbol: FTL

## Reactions catalysed
* Oxygen + 4 Fe2+ + 4 H+ <=> 4 Fe3+ + 2 H2O (R00078)

## Pathways
* Porphyrin metabolism (map00860)
* Ferroptosis (map04216)
* Necroptosis (map04217)
* Mineral absorption (map04978)

## Diseases
* Neurodegeneration with brain iron accumulation (H00833)
* Neuroferritinopathy (H01779)
* Hereditary hyperferritinaemia-cataract syndrome (H02204)
* L-ferritin deficiency (H02938)

## Functional classification
* KEGG Orthology (KO) > Brite Hierarchies > Protein families: signaling and cellular processes > Exosome
* Exosome > Exosomal proteins > Exosomal proteins of other body fluids (saliva and urine)

## Genes in model organisms
* Homo sapiens (human): FTL
* Mus musculus (house mouse): Ftl1, Ftl1-ps2
* Rattus norvegicus (rat): Ftl1l2, 100360087, 100362384, 120102993, Ftl1, Ftl1l7, Ftl1l5, Ftl1l1

## References
* Harrison PM and Arosio P. The ferritins: molecular properties, iron storage function and cellular regulation. Biochim Biophys Acta 1275:161-203 (1996) PMID:8695634
* Boyd D et al. Structural and functional relationships of human ferritin H and L chains deduced from cDNA clones. J Biol Chem 260:11755-61 (1985) PMID:3840162
